Perspective: Humanized Pig Models of Bladder Cancer
Perspective: Humanized Pig Models of Bladder Cancer. Natália Vieira Segatto, et al. Front Mol Biosci. 2021;8:681044. PMC8165235, F1

The genetic basis of Bladder Cancer. Distinct genetic pathways are involved in the development of muscle-invasive or non-muscle invasive BC. NMIBC can be sub-classified into low-grade, which are mainly superficial (papillary) tumors that grow into the bladder innermost layers but do not invade the muscle layer, and high-grade, which include a subset of superficial tumors as well as carcinoma in situ (CIS), which are characterized by a flattened layer of dysplastic cells that is presumed to be the major precursor of muscle-invasive bladder tumors. NMIBC low-grade papillary lesions are frequently associated with either activating mutations in RAS (usually the H-Ras isoform) or FGFR3 gene (these mutations are mutually exclusive, meaning that they do not occur together). On the contrary, FGFR3 and PIK3CA mutations usually co-occur in NMIBC. The Wnt pathway can also be involved in NMIBC when in combination with RAS pathway activation. In MIBC lesions, as the name suggests, the cells invade the adjacent muscle layer of the bladder and, in some cases, progresses to metastatic tumors. The most commonly found mutations in high-grade lesions such as non-muscle-invasive CIS or MIBC are loss of p53 and RB function. Loss of PTEN function and activation of the Wnt signaling pathway are also related to high-grade tumors especially MIBC. Bladder image obtained from Biorender (https://biorender.com/)

Automatic matches of the figure's words to Homo sapiens gene names (unchecked): HRAS, PIK3CA, FGFR3, PTEN
